ART4: pathway-derived functional interactions
Reactome functional interaction network. Organism: Homo sapiens.

- ART4 is acted on by [catalysis] GPLD1.